IL33 (interleukin 33)
Signalling relations curated in SPIKE. Organism: Homo sapiens.

Upstream: CASP1 activates (+) IL33 by proteolytic processing [Schmitz 2005, PMID 16286016]
Interacts with: IL33R (Y2H) [PMID 16286016, 17145710]; H2AC17 [PMID 18688256]; CRMP1 (IP) [PMID 16169070]